Organism: Homo sapiens
Assembly: Heterotrimer

Components:
- peptide antigen (CHEBI:166824), 1 copy
- HLA-G (HLA class I histocompatibility antigen, alpha chain G, UniProt P17693), 1 copy
- B2M (Beta-2-microglobulin, UniProt P61769), 1 copy

Reactome: R-HSA-167755
PDB structures: 2D31, 3KYN, 3BZE, 3KYO
Evidence: physical interaction evidence used in manual assertion (ECO:0000353); wwpdb:1YDP
References: PMID 15718280

Complex: Nonclassical MHC Ib complex, HLA-G-B2M
Complex Portal accession: CPX-26549

Antigen-presenting major histocompatibility complex which presents the bound peptide antigen to CD8+ cytotoxic T-lymphocytes. The complex assembles in the endoplasmic reticulum and is transported to the cell surface. Peptide-bound HLA-G-B2M complex acts as a ligand for inhibitory/activating KIR2DL4 (Q99706), LILRB1 (Q8NHL6) and LILRB2 (Q8N423) receptors on uterine immune cells to promote fetal development while maintaining maternal-fetal tolerance.

Properties: Two membrane-distal domains (alpha-1 and alpha-2) form a groove that binds to a peptide of 8-11 amino acids. B2M stabilizes the conformational orientation of the peptide binding groove associating with a third domain (alpha-3) and restricts the peptide length in the groove.

Gene Ontology: MHC class I receptor activity (GO:0032393); regulation of natural killer cell mediated immunity (GO:0002715); antigen processing and presentation of exogenous peptide antigen via MHC class Ib (GO:0002477); MHC class Ib protein complex (GO:0032398)